MNXR122203: RXN-8258.c

Reaction: UNKNOWN = pseudotropine
Not balanced or not checked.
Compounds:
- UNKNOWN (MNXM1104964; seedM:cpd28297)
- pseudotropine (MNXM733337; chebi:57493), C8H16NO, charge 1, SMILES C[NH+]1[C@@H]2CC[C@H]1C[C@H](O)C2

The same reaction in each source database:
- ModelSEED rxn24724 (RXN-8258.c): Pseudotropine = UNKNOWN
